Curated chemical-gene interactions, Comparative Toxicogenomics Database
Organism: Rattus norvegicus

Interactions in context:
- [the compound co-treated with 1,2-oleoylphosphatidylcholine co-treated with Phosphatidylserines co-treated with Sodium Cholate] results in increased activity of CYP3A2 protein (PMID 1627548)

Compound: 1,2-dilauroylphosphatidylcholine (MeSH C015153)
